AIP
Type: protein
Organism: Homo sapiens
Identifier: O00170
Protein name: AH receptor-interacting protein

Curated causal relations that act on it:
1. CSNK2A1 (Casein kinase II subunit alpha) acts, with unknown effect, on AIP by phosphorylation at Ser43 (FHYRTLHsDDEGTVL).
  Evidence (PMID 12361709; Chlorocebus aethiops): Protein kinase CK2 (CK2) was identified as the 45-kDa kinase from COS 1 cell or liver extracts that was responsible for phosphorylation of serine 43 in the XAP2 peptide 39-57. Loss of phosphorylation at any or all of the serine residues did not significantly affect the ability of XAP2-FLAG to bind to the murine AhR in rabbit reticulocyte lysate or Hsp90 in COS-1 cells.